mitomycin biosynthesis

Organisms with evidence: Streptomyces lavendulae
Source: MetaCyc
The source copy stores no step order; order and directions below are inferred from shared metabolites.

Identifier: PWY-8039
Pathway class: Antibiotic Biosynthesis
Expected taxonomic range: Actinobacteria

Reaction steps:
1. (4S,6S,7R,8S)-7,10-dihydroxy-8-(hydroxymethyl)-2,5-diazatricyclo[7.4.0.0^4,6]trideca-1(9),10,12-triene-12-carboxy-[acp] + H2O => 9β-mitosane core + a soluble [acyl-carrier protein] (RXN-20321)
   no enzyme is linked to this step in the database
   follows step 7
2. (4S,6S,7R,8S)-7,10-dihydroxy-8-(hydroxymethyl)-2,5-diazatricyclo[7.4.0.0^4,6]trideca-1(9),10,12-triene-12-carboxy-[acp] + H2O => 9α-mitosane core + a soluble [acyl-carrier protein] (RXN-20323)
   no enzyme is linked to this step in the database
   follows step 7
3. 3-amino-5-hydroxybenzoate + ATP + a soluble [acyl-carrier protein] => 3-amino-5-hydroxybenzoyl-[acyl-carrier protein] + AMP + diphosphate (EC 6.2.1.74; RXN-20315)
   enzyme: 3-amino-5-hydroxybenzoate:[acyl carrier protein] ligase [Streptomyces lavendulae], encoded by mitE (Q9X5R7)
   follows step 1
4. UDP-α-D-glucosamine + 3-amino-5-hydroxybenzoyl-[acyl-carrier protein] => N-glucosaminyl-3-amino-5-hydroxybenzoyl-[acyl-carrier protein] + UDP + H+ (EC 2.4.1.-; RXN-20316)
   enzyme: 3-amino-5-hydroxybenzoyl-[acp] N-glucosaminyltransferase [Streptomyces lavendulae], encoded by mitB (Q9WW09)
5. N-glucosaminyl-3-amino-5-hydroxybenzoyl-[acyl-carrier protein] + a reduced unknown electron carrier => 3-{[(2S,3S,4S,5R)-2-amino-3,4,5,6-tetrahydroxyhexyl]amino}-5-hydroxybenzoyl-[acp] + an oxidized unknown electron carrier (RXN-20317)
   no enzyme is linked to this step in the database
6. ATP + 3-{[(2S,3S,4S,5R)-2-amino-3,4,5,6-tetrahydroxyhexyl]amino}-5-hydroxybenzoyl-[acp] => 3-{[(2S,3S,4S,5R)-2-amino-3,4,6-trihydroxy-5-phosphohexyl]amino}-5-hydroxybenzoyl-[acp] + ADP + H+ (RXN-20318)
   no enzyme is linked to this step in the database
7. 3-{[(2S,3S,4S,5R)-2-amino-3,4,6-trihydroxy-5-phosphohexyl]amino}-5-hydroxybenzoyl-[acp] => (4S,6S,7R,8S)-7,10-dihydroxy-8-(hydroxymethyl)-2,5-diazatricyclo[7.4.0.0^4,6]trideca-1(9),10,12-triene-12-carboxy-[acp] + phosphate + H2O + H+ (RXN-20319)
   no enzyme is linked to this step in the database
8. 9β-mitosane core + carbamoyl phosphate => carbamoylated 9β-mitosane core + phosphate (EC 2.1.3.-; RXN-20322)
   enzyme: mitosane core carbamoyltransferase [Streptomyces lavendulae], encoded by mmcS (Q9X5T7)
   follows step 1
9. carbamoylated 9β-mitosane core => 6-demethylmitomycin A (RXN-20320)
   no enzyme is linked to this step in the database
10. S-adenosyl-L-methionine + 6-demethylmitomycin A => S-adenosyl-L-homocysteine + mitomycin A (EC 2.1.1.316; RXN-16271)
   enzyme: mitomycin A 6-O-methyltransferase [Streptomyces lavendulae], encoded by mmcR (Q9X5T6); inhibited by Zn2+, Cu2+
11. mitomycin A => mitomycin C (RXN-20325)
   no enzyme is linked to this step in the database
12. 9α-mitosane core + carbamoyl phosphate => carbamoylated 9α-mitosane core + phosphate (EC 2.1.3.-; RXN-20324)
   no enzyme is linked to this step in the database
   follows step 2
13. carbamoylated 9α-mitosane core => 6-demethylmitomycin B (RXN-20326)
   no enzyme is linked to this step in the database
14. S-adenosyl-L-methionine + 6-demethylmitomycin B => S-adenosyl-L-homocysteine + mitomycin B (EC 2.1.1.316; RXN-16272)
   enzyme: mitomycin B 6-O-methyltransferase [Streptomyces lavendulae], encoded by mmcR (Q9X5T6)

Genes (4): mitE, mitB, mmcS, mmcR
